UMP biosynthesis via de novo pathway in Aliivibrio fischeri (strain MJ11) (Vibrio fischeri)

Class: Pyrimidine metabolism

Sub-pathway: (S)-dihydroorotate from bicarbonate
Step 2 of 3: Aspartate carbamoyltransferase catalytic subunit, gene pyrB (VFMJ11_0396), UniProt B5F9P9, EC 2.1.3.2
  carbamoyl phosphate + L-aspartate = N-carbamoyl-L-aspartate + phosphate + H(+) [RHEA:20013]
  Evidence for the pathway: by sequence model
Step 3 of 3: Dihydroorotase, gene pyrC (VFMJ11_A0452), UniProt B5ETI9, EC 3.5.2.3
  (S)-dihydroorotate + H2O = N-carbamoyl-L-aspartate + H(+) [RHEA:24296]
  Cofactors: Zn(2+)
  Function: Catalyzes the reversible cyclization of carbamoyl aspartate to dihydroorotate.
  Evidence for the pathway: by sequence model

Sub-pathway: orotate from (S)-dihydroorotate (quinone route)
Step 1 of 1: Dihydroorotate dehydrogenase (quinone), gene pyrD (VFMJ11_1363), UniProt B5FE17, EC 1.3.5.2
  (S)-dihydroorotate + a quinone = orotate + a quinol [RHEA:30187]
  Cofactors: FMN
  Location: Cell membrane; Peripheral membrane protein
  Function: Catalyzes the conversion of dihydroorotate to orotate with quinone as electron acceptor.
  Evidence for the pathway: by sequence model

Sub-pathway: UMP from orotate
Step 1 of 2: Orotate phosphoribosyltransferase, gene pyrE (VFMJ11_0110), UniProt B5FFE3, EC 2.4.2.10
  orotidine 5'-phosphate + diphosphate = orotate + 5-phospho-alpha-D-ribose 1-diphosphate [RHEA:10380]
  Cofactors: Mg(2+)
  Function: Catalyzes the transfer of a ribosyl phosphate group from 5-phosphoribose 1-diphosphate to orotate, leading to the formation of orotidine monophosphate (OMP).
  Evidence for the pathway: by sequence model
Step 2 of 2: Orotidine 5'-phosphate decarboxylase, gene pyrF (VFMJ11_1882), UniProt B5FG54, EC 4.1.1.23
  orotidine 5'-phosphate + H(+) = UMP + CO2 [RHEA:11596]
  Function: Catalyzes the decarboxylation of orotidine 5'-monophosphate (OMP) to uridine 5'-monophosphate (UMP).
  Evidence for the pathway: by sequence model
